L-Dopa (cpd00291) in ModelSEED biochemistry

formula C9H11NO4, charge 0, mass 197.0; SMILES [NH3+][C@@H](Cc1ccc(O)c(O)c1)C(=O)[O-]; InChIKey WTDRDQBEARUVNC-LURJTMIESA-N

Synonyms: (2S)-2-ammonio-3-(3,4-dihydroxyphenyl)propanoate; (2S)-2-azaniumyl-3-(3,4-dihydroxyphenyl)propanoate; 3,4-Dihydroxy-L-phenylalanine; 3,4-dihydroxy-L-phenylalanine; 3-Hydroxy-L-tyrosine; 3-hydroxytyrosine; DOPA; Dihydroxy-L-phenylalanine

KEGG C00355; MetaCyc L-DIHYDROXY-PHENYLALANINE; ChEBI 57504; BiGG 34dhphe

Formed in:
- O2 + 2 L-Tyrosine => 2 L-Dopa (rxn00024, EC 1.10.3.1)
- O2 + 2 H+ + L-Tyrosine => H2O + L-Dopa (rxn00524, EC 1.14.18.1)
- O2 + L-Tyrosine + Tetrahydrobiopterin => H2O + Dihydrobiopterin + L-Dopa (rxn01326, EC 1.14.16.2)
- O2 + L-Tyrosine + Tetrahydrobiopterin => L-Dopa + 4a-Hydroxytetrahydrobiopterin (rxn04990, EC 1.14.16.2)
- Salsolinol => L-Dopa (rxn12089)
- O2 + L-Tyrosine => L-Dopa (rxn24119)
- O2 + L-Tyrosine + TETRA-H-BIOPTERIN => L-Dopa + 4alpha-hydroxy-5,6,7,8-tetrahydrobiopterin (rxn27400, EC 1.14.16.2)
- L-Dopa [inside] <=> L-Dopa [outside] (rxn33596)
- Dopaquinone + 2-S-cysteinyldopa <=> L-Dopa + 2-S-cysteinyldopaquinone (rxn42683)
- Dopaquinone + Cysteinyldopa <=> L-Dopa + 5-S-cysteinyldopaquinone (rxn44970)
- O2 + L-Tyrosine + Tetrahydrobiopterin => L-Dopa + 4alpha-hydroxy-5,6,7,8-tetrahydrobiopterin (rxn47244, EC 1.14.16.2)
- O2 + L-Tyrosine + FADH2 => H2O + FAD + L-Dopa (rxn48031)
- H2O2 + L-Tyrosine => H2O + L-Dopa (rxn55554)
- O2 + L-Tyrosine + Tetrahydropteridine <=> L-Dopa + a 4a-hydroxytetrahydropteridine (rxn57589)
Consumed in:
- O2 + 2 L-Dopa => 2 H2O + 2 Dopaquinone (rxn00036, EC 1.10.3.1)
- O2 + L-Dopa => H+ + 4-(L-Alanin-3-yl)-2-hydroxy-cis,cis-muconate 6-semialdehyde (rxn01494, EC 1.13.11.-, 1.13.11.29)
- O2 + L-Dopa => H+ + 5-(L-Alanin-3-yl)-2-hydroxy-cis,cis-muconate 6-semialdehyde (rxn01495, EC 1.13.11.30)
- 2-Oxoglutarate + L-Dopa <=> L-Glutamate + 3-(3,4-Dihydroxyphenyl)pyruvate (rxn01496, EC 2.6.1.49)
- L-Dopa <=> NH3 + Caffeate (rxn01498, EC 4.3.1.11, 4.3.1.23)
- H+ + L-Dopa => CO2 + Dopamine (rxn01499, EC 4.1.1.25, 4.1.1.28)
- L-Dopa + L-Dopachrome <=> Dopaquinone + Leucodopachrome (rxn02609)
- NADH + H+ + L-Dopa => NAD + NH3 + Dihydrocaffeic acid (rxn14069, EC 4.3.1.22)
- O2 + L-Dopa <=> 4,5-seco-Dopa (rxn14235)
- O2 + 2 L-Dopa => 2 NH3 + 2 3-(3,4-Dihydroxyphenyl)pyruvate (rxn14282, EC 1.13.12.15)
- L-Dopa + Betalamic acid <=> H2O + Dopaxanthin (rxn15809)
- 2 NADH + L-Dopa => 2 NAD + NH3 + 2,3-Dihydroxyphenylpropanoate (rxn18961, EC 4.3.1.22)
- S-Adenosyl-L-methionine + L-Dopa <=> S-Adenosyl-homocysteine + H+ + 3-O-methyldopa (rxn19266, EC 2.1.1.6)
- O2 + L-Dopa => H2O + Dopaquinone (rxn23352, EC 1.10.3.-)
- O2 + L-Dopa + Fe+2 => 4-(L-Alanin-3-yl)-2-hydroxy-cis,cis-muconate 6-semialdehyde (rxn28891)
- H2O + O2 + H+ + L-Dopa => CO2 + NH3 + H2O2 + Protocatechuatealdehyde (rxn41184, EC 4.1.1.107)